Irf5 (MGI:MGI:1350924)
GO-CAM causal activity model. Organism: Mus musculus.

Annotated activities:
- Irf5 has protein binding; input Myd88 [physical interaction: PMID 16236719]